Sesame Oil
Homo sapiens, Comparative Toxicogenomics Database, MeSH D012715

Sesame Oil results in increased secretion of protein:
- IL1A (PMID 23999410)
